Reaction: Core oligosaccharide lipid A with abundances = Periplasmic lipid A binding protein + Core oligosaccharide lipid A
Not balanced or not checked.
Compounds:
- Core oligosaccharide lipid A with abundances (MNXM1092726; biggM:colipa_LptA)
- Periplasmic lipid A binding protein (MNXM148424; biggM:LptA)
- Core oligosaccharide lipid A (MNXM47647; biggM:colipa), C176H307N2O100P4, charge -7, SMILES CCCCCCCCCCCCCC(=O)OC(CCCCCCCCCCC)CC(=O)OC1C(NC(=O)CC(CCCCCCCCCCC)OC(=O)CCCCCCCCCCC)C(OCC2OC(OP(=O)([O-])O)C(NC(=O)CC(O)CCCCCCCCCCC)C(OC(=O)CC(O)CCCCCCCCCCC)C2O)OC(COC2(C(=O)[O-])CC(OC3(C(=O)[O-])CC(OC4(C(=O)[O-])CC(O)C(O)C(C(O)CO)O4)C(OC4OC(C)C(O)C(O)C4O)C(C(O)CO)O3)C(OC3OC(C(O)CO)C(OP(=O)([O-])O)C(OC4OC(C(O)COC5OC(C(O)CO)C(O)C(O)C5O)C(OP(=O)([O-])O)C(OC5OC(COC6OC(CO)C(O)C(O)C6O)C(O)C(OC6OC(CO)C(O)C(O)C6OC6OC(COC7OC(C(O)CO)C(O)C(O)C7O)C(O)C(O)C6O)C5O)C4O)C3O)C(C(O)CO)O2)C1OP(=O)([O-])O

The same reaction in each source database:
- BiGG: Core oligosaccharide lipid A with abundances = Core oligosaccharide lipid A + Periplasmic lipid A binding protein

Names: core oligosaccharide lipid A transport via vector periplasm to extracellular

Source identifiers: BiGG COLIPAt1ex
MetaNetX MNXR155326
